Organism: Agrobacterium fabrum (strain C58 / ATCC 33970) (Agrobacterium tumefaciens (strain C58))

Sub-pathway: glutathione from L-cysteine and L-glutamate
Step 2 of 2: Glutathione synthetase, gene gshB (Atu0310), UniProt Q8UII5, EC 6.3.2.3
  gamma-L-glutamyl-L-cysteine + glycine + ATP = glutathione + ADP + phosphate + H(+) [RHEA:13557]
  Cofactors: Mg(2+), Mn(2+)
  Evidence for the pathway: by sequence model

Pathway: glutathione biosynthesis (sulfur metabolism) in Agrobacterium fabrum (strain C58 / ATCC 33970) (Agrobacterium tumefaciens (strain C58)).
